A compound

Properties:
* Formula: C20H21NO4
* Exact mass: 339.1471
* Mol weight: 339.38

This compound is Sinactine.
KEGG compound C17898

Cross-references:
* CAS: 38853-67-7
* PubChem: 96024131
* ChEBI: 81368
* KNApSAcK: C00026144
* J-GLOBAL: J11.691B
